aspartate carbamoyltransferase regulatory subunit
KEGG ortholog K00610
Symbol: pyrI

Reactions catalysed:
- Carbamoyl phosphate + L-Aspartate <=> Orthophosphate + N-Carbamoyl-L-aspartate (R01397)

Pathways:
- Pyrimidine metabolism (map00240)
- Alanine, aspartate and glutamate metabolism (map00250)
- Metabolic pathways (map01100)
- Biosynthesis of cofactors (map01240)

Modules:
- De novo pyrimidine biosynthesis, glutamine (+ PRPP) => UMP (M00051)

Genes in model organisms:
- Escherichia coli K-12 MG1655: pyrI

Cross-references:
- COG: COG1781

References:
- Schachman HK et al. Location of amino acid alterations in mutants of aspartate transcarbamoylase: Structural aspects of interallelic complementation. Proc Natl Acad Sci U S A 81:115-9 (1984) PMID:6364131
